MKNK2 (Homo sapiens): relations recorded in Comparative Toxicogenomics Database
This database curates links between chemicals and genes. Its gene-to-gene pairs are inferred by rule, often only because both genes are linked to the same chemical, so the cited papers may not show a direct effect.

MKNK2 changes the state of EIF4E [PMID 7782323, 9155017, 11154262, 11463832, 11606200, 11723111 and 42 more].
MKNK2 has its expression controlled by TGFB1 [PMID 30165855].
MKNK2 has its state changed by MAPK14 [PMID 18299328].
MKNK2 is affected by (-)-demecolcine [PMID 23649840]; 17beta-estradiol [PMID 15289156, 23019147, 30165855, 31614463]; 5-aza-2'-deoxycytidine [PMID 23300844]; Arsenic [PMID 32525701]; Arsenic Trioxide [PMID 18299328]; Copper [PMID 30911355]; Enterolactone [PMID 19167446]; FR900359 [PMID 37730182]; Glyphosate [PMID 31295307]; Lactic Acid [PMID 30851411]; N(alpha)-methyl-L-tryptophan [PMID 31054353]; Nor-9-carboxy-delta9-THC [PMID 30521419]; Resveratrol [PMID 23557933]; T-2 toxin [PMID 31863870]; Vincristine [PMID 23649840]; amosite asbestos [PMID 29626692]; atrazine [PMID 22378314, 25929836]; benzo[e]pyrene [PMID 30157460]; bisphenol A [PMID 25047013, 29275510, 32156529, 34947998]; carbamazepine [PMID 24752500]; chelator [PMID 30911355]; cisplatin [PMID 23300844]; cobalt dichloride [PMID 19376846]; copper(II) sulfate [PMID 19549813]; coumestrol [PMID 19167446].
MKNK2 is affected by crocidolite asbestos [PMID 29626692]; cyclosporin A [PMID 25562108, 27989131]; deoxynivalenol [PMID 31863870]; dexamethasone [PMID 22733784, 25047013]; diclofenac [PMID 24752500]; dioxygen [PMID 20042640]; disodium selenite [PMID 24383545]; genistein [PMID 15289156, 22228119]; methapyrilene [PMID 30157460]; niclosamide [PMID 36318118]; ozone [PMID 35430440]; paracetamol [PMID 21420995, 29067470, 33387578]; perfluorononanoic acid [PMID 32588087]; progesterone [PMID 18037150]; quercetin [PMID 21632981, 30152185]; ribonucleotide; sodium arsenite [PMID 28595984, 29319823, 34032870]; sunitinib [PMID 31533062]; tert-butyl hydroperoxide [PMID 15336504]; trichostatin A [PMID 28542535]; urethane [PMID 28818685]; valproic acid [PMID 25979313, 29154799]; vorinostat [PMID 27188386].